ATP(4-)
Type: small molecule
Organism: Homo sapiens
Identifier: CHEBI:30616

Curated causal relations that act on it:
AARS1 (Alanine--tRNA ligase, cytoplasmic) down-regulates the quantity of ATP(4-) (small molecule) by chemical modification.
  Evidence (PMID 32314272; Homo sapiens): Alanyl-tRNA synthetase 1 (AARS1) gene encodes a ubiquitously expressed class II enzyme that catalyzes the attachment of alanine to the cognate tRNA. AARS1 mutations are frequently responsible for autosomal dominant Charcot-Marie-Tooth disease type 2N (CMT2N).

ACLY (ATP-citrate synthase) destabilizes ATP(4-) (small molecule) by chemical modification.
  Evidence (PMID 19286649; Homo sapiens): ATP citrate lyase (ACL) is a cytosolic enzyme that catalyzes the synthesis of acetyl-CoA and oxaloacetate using citrate, CoA, and ATP as substrates and Mg(2+) as a necessary cofactor.

ACSM3 (Acyl-coenzyme A synthetase ACSM3, mitochondrial) down-regulates the quantity of ATP(4-) (small molecule) by chemical modification.
  Evidence (PMID 40953271; Homo sapiens): Acyl-CoA synthetase medium-chain family member 3 (ACSM3) mainly accounts for catalyzing the MCFAs to produce the corresponding acyl-CoA, which is crucial for FAO

CARS1 (Cysteine--tRNA ligase, cytoplasmic) down-regulates the quantity of ATP(4-) (small molecule) by chemical modification.
  Evidence (PMID 11347887; Homo sapiens): Cysteinyl-tRNA synthetase catalyzes the addition of cysteine to its cognate tRNA. Here we report the isolation of a fulllength cDNA that encodes a protein of 748 amino acids. The predicted protein sequence shows considerable similarity to other eukaryotic cysteinyltRNA synthetases in the carboxylterminus. Expression of the fulllength and alternative forms of the enzyme in E. coli generated functional proteins that were active in aminoacylation of human cytoplasmic tRNA with cysteine.

DCK (Deoxycytidine kinase) down-regulates the quantity of ATP(4-) (small molecule) by chemical modification.
  Evidence (PMID 20637175; Homo sapiens): Human deoxycytidine kinase (dCK4; EC 2.7.1.74) catalyzes the phosphorylation of 2′-deoxycytidine (dCyd), 2′-deoxyadenosine and 2′-deoxyguanosine to their corresponding monophosphate forms, using ATP or UTP as phosphoryl donors. This reaction is the first and rate-limiting step of the deoxyribonucleoside salvage pathway, which provides deoxynucleoside triphosphates for DNA replication and repair as an alternative to de novo nucleotide synthesis

DGUOK (Deoxyguanosine kinase, mitochondrial) down-regulates the quantity of ATP(4-) (small molecule) by chemical modification.
  Evidence (PMID 17073823; Homo sapiens): DGUOK [dG (deoxyguanosine) kinase] is one of the two mitochondrial deoxynucleoside salvage pathway enzymes involved in precursor synthesis for mtDNA (mitochondrial DNA) replication. DGUOK is responsible for the initial rate-limiting phosphorylation of the purine deoxynucleosides, using a nucleoside triphosphate as phosphate donor.

GARS1 (Glycine--tRNA ligase) down-regulates the quantity of ATP(4-) (small molecule) by chemical modification.
  Evidence (PMID 24898252; Homo sapiens): Aminoacyl-tRNA synthetases are an ancient enzyme family that specifically charges tRNA molecules with cognate amino acids for protein synthesis. Glycyl- tRNA synthetase (GlyRS) is one of the most intriguing aminoacyl-tRNA synthetases due to its divergent quaternary structure and abnormal charging properties. . In this study we report crystal structures of wild type and mutant hGlyRS in complex with tRNA and with small substrates and describe the molecular details of enzymatic recognition of the key tRNA identity elements in the acceptor stem and the anticodon loop.

HARS1 (Histidine--tRNA ligase, cytoplasmic) down-regulates the quantity of ATP(4-) (small molecule) by chemical modification.
  Evidence (PMID 10430027; Homo sapiens): Histidyl-tRNA synthetase (HisRS) is responsible for the synthesis of histidyl-transfer RNA, which is essential for the incorporation of histidine into proteins. This amino acid has uniquely moderate basic properties and is an important group in many catalytic functions of enzymes.

Methylcrotonyl-CoA carboxylase complex (complex: MCCC2, MCCC1) down-regulates the quantity of ATP(4-) (small molecule) by chemical modification.
  Evidence (PMID 17360195; Homo sapiens): The current study reports the use of baculovirus system to express functionally active human recombinant 3-methylcrotonyl-CoA carboxylase (MCCC), a heteromultimeric complex that is composed of alpha and beta subunits which are encoded by distinct genes. 3-Methylcrotonyl-CoA carboxylase (MCCC; EC 6.4.1.4)1 is a mitochondrial enzyme that catalyzes the conversion of 3-methylcrotonyl-CoA to 3-methylglutaconyl-CoA, a critical step for leucine and isovaleric acid catabolism in species including mammals, plants and bacteria

Multiaminoacyl-tRNA synthetase (complex: EEF1E1, EPRS1, DARS1, IARS1, QARS1, RARS1, MARS1, AIMP1, AIMP2, KARS1, LARS1) down-regulates the quantity of ATP(4-) (small molecule) by chemical modification.
  Evidence (PMID 28271488; Homo sapiens): Aminoacyl-tRNA synthetases (AARSs) are essential enzymes that specifically aminoacylate one tRNA molecule by the cognate amino acid. In mammals, nine synthetases, those specific for amino acids Arg, Asp, Gln, Glu, Ile, Leu, Lys, Met and Pro, associate into a multi-aminoacyl-tRNA synthetase complex, an association which is believed to play a key role in the cellular organization of translation, but also in the regulation of the translational and nontranslational functions of these enzymes.

NARS1 (Asparagine--tRNA ligase, cytoplasmic) down-regulates the quantity of ATP(4-) (small molecule) by chemical modification.
  Evidence (PMID 32788587; Homo sapiens): Asparaginyl-tRNA synthetase1 (NARS1) is a member of the ubiquitously expressed cytoplasmic Class IIa family of tRNA synthetases required for protein translation. Asparaginyl-tRNA synthetase1 (NARS1) belongs to the class IIa family, based upon a 7 beta-strand protein structure. There are two NARS genes: NARS1 functions in the cytoplasm while NARS2 functions in mitochondria, solely responsible for asparagine tRNA charging in these locations.

NARS2 (Asparaginyl-tRNA synthetase) down-regulates the quantity of ATP(4-) (small molecule) by chemical modification.
  Evidence (PMID 32788587; Homo sapiens): Asparaginyl-tRNA synthetase1 (NARS1) is a member of the ubiquitously expressed cytoplasmic Class IIa family of tRNA synthetases required for protein translation. Asparaginyl-tRNA synthetase1 (NARS1) belongs to the class IIa family, based upon a 7 beta-strand protein structure. There are two NARS genes: NARS1 functions in the cytoplasm while NARS2 functions in mitochondria, solely responsible for asparagine tRNA charging in these locations.

PI4K2B (Phosphatidylinositol 4-kinase type 2-beta) down-regulates the quantity of ATP(4-) (small molecule) by chemical modification.
  Evidence (PMID 10101268; Homo sapiens): The enzymes PtdIns 4-kinase (PI4K, for nomenclature see [3]) and PtdIns(4)P 5-kinase (PI4P5K) catalyse the phosphorylation of PtdIns at the D4 and consecutively at the D5 position.

PI4KA (Phosphatidylinositol 4-kinase alpha) down-regulates the quantity of ATP(4-) (small molecule) by chemical modification.
  Evidence (PMID 10101268; Homo sapiens): The enzymes PtdIns 4-kinase (PI4K, for nomenclature see [3]) and PtdIns(4)P 5-kinase (PI4P5K) catalyse the phosphorylation of PtdIns at the D4 and consecutively at the D5 position.

PIP5K1C (Phosphatidylinositol 4-phosphate 5-kinase type-1 gamma) down-regulates the activity of ATP(4-) (small molecule) by chemical modification.
  Evidence (PMID 9367159; Homo sapiens): Phosphatidylinositol-4,5-bisphosphate (PtdIns-4,5-P2), a key molecule in the phosphoinositide signalling pathway, was thought to be synthesized exclusively by phosphorylation of PtdIns-4-P at the D-5 position of the inositol ring. The enzymes that produce PtdIns-4,5-P2 in vitro fall into two related subfamilies (type I and type II PtdInsP-5-OH kinases, or PIP(5)Ks) based on their enzymatic properties and sequence similarities

Phenylalanyl-tRNA synthetase (complex: FARSB, FARSA) down-regulates the quantity of ATP(4-) (small molecule) by chemical modification.
  Evidence (PMID 20223217; Homo sapiens): Here we report crystal structure of hcPheRS complexed with phenylalanine at 3.3 Å resolution. An essential feature of hcPheRS is a novel fold formed by the N-terminal part of the α subunit, whose functional role in tRNAPhe binding and complex formation was studied by truncation mutagenesis. Phenylalanine activation and formation of Phe-tRNAPhe catalyzed by modified hcPheRS have been compared with those of the wild-type enzyme. HcPheRS is a heterotetramer built of two αβ heterodimers.

SARS1 (Serine--tRNA ligase, cytoplasmic) down-regulates the quantity of ATP(4-) (small molecule) by chemical modification.
  Evidence (PMID 24095058; Homo sapiens): As a member of the aminoacyl-tRNA synthetase family, seryl-tRNA synthetase (SerRS) catalyzes the aminoacylation reaction that charges serine onto its cognate tRNA for protein synthesis

TARS1 (Threonine--tRNA ligase 1, cytoplasmic) down-regulates the quantity of ATP(4-) (small molecule) by chemical modification.
  Evidence (PMID 25824639; Homo sapiens): Here we show, using X-ray crystal structures and functional analyses, that a single molecule of borrelidin simultaneously occupies four distinct subsites within the catalytic domain of bacterial and human ThrRSs. These include the three substrate-binding sites for amino acid, ATP and tRNA associated with aminoacylation, and a fourth 'orthogonal' subsite created as a consequence of binding.

TK1 (Thymidine kinase, cytosolic) down-regulates the quantity of ATP(4-) (small molecule) by chemical modification.
  Evidence (PMID 17407781; Homo sapiens): The two dTTP biosynthetic routes are the de novo and the salvage pathways. Human thymidine kinase 1 (hTK1) catalyzes the first enzymatic step in the salvage pathway converting thymidine into thymidine monophosphate.

TK2 (Thymidine kinase 2, mitochondrial) down-regulates the quantity of ATP(4-) (small molecule) by chemical modification.
  Evidence (PMID 25215937; Homo sapiens): Thymidine kinase 2 (TK2, EC 27.1.21) catalyzes the transfer of the γ-phosphate group from ATP to the 5′-hydroxyl group of thymidine (dT), deoxycytidine (dC), or deoxyuridine (dU) to form their corresponding monophosphates.

UCK1 (Uridine-cytidine kinase 1) down-regulates the quantity of ATP(4-) (small molecule) by chemical modification.
  Evidence (PMID 27239701; Homo sapiens): Uridine-cytidine kinase (UCK) is a pyrimidine ribonucleoside kinase that catalyses the first step of the pyrimidine salvage pathway, the phosphorylation of uridine and cytidine to UMP and CMP, respectively.

UCK2 (Uridine-cytidine kinase 2) down-regulates the quantity of ATP(4-) (small molecule) by chemical modification.
  Evidence (PMID 27239701; Homo sapiens): Uridine-cytidine kinase (UCK) is a pyrimidine ribonucleoside kinase that catalyses the first step of the pyrimidine salvage pathway, the phosphorylation of uridine and cytidine to UMP and CMP, respectively.

UCKL1 (Uridine-cytidine kinase-like 1) down-regulates the quantity of ATP(4-) (small molecule) by chemical modification.
  Evidence (PMID 35583288; Homo sapiens): Uridine-cytidine kinase like-1 (UCKL-1) is a largely uncharacterized protein with high sequence similarity to other uridine-cytidine kinases (UCKs). UCKs play an important role in the pyrimidine salvage pathway, catalyzing the phosphorylation of uridine and cytidine to UMP and CMP, respectively.

VARS1 (Valine--tRNA ligase) down-regulates the quantity of ATP(4-) (small molecule) by chemical modification.
  Evidence (PMID 30755602; Homo sapiens): Aminoacyl-tRNA synthetases (ARSs) function to transfer amino acids to cognate tRNA molecules, which are required for protein translation. VARS encodes the only known valine cytoplasmic-localized aminoacyl-tRNA synthetase.

WARS1 (Tryptophan--tRNA ligase, cytoplasmic) down-regulates the quantity of ATP(4-) (small molecule) by chemical modification.
  Evidence (PMID 14660560; Homo sapiens): Aminoacyl-tRNA synthetases (aaRSs)1 are a family of ancient enzymes that catalyze amino acid activation by ATP and the subsequent aminoacylation to its cognate tRNA. Alternative splicing produces two forms of hTrpRS in human cells: full-length hTrpRS (residues 1-471) and mini-hTrpRS (residues 48-471)

YARS1 (Tyrosine--tRNA ligase, cytoplasmic) down-regulates the quantity of ATP(4-) (small molecule) by chemical modification.
  Evidence (PMID 16429158; Homo sapiens): YARS (also known as TyrRS) catalyzes the aminoacylation of tRNATyr with tyrosine by a two-step mechanism. Tyrosine is first activated by ATP to form tyrosyl-adenylate and is then transferred to tRNATyr